mt-Ty (MGI:MGI:102470)
Organism: Mus musculus
Type: Gene Ontology causal activity model

Annotated activities:
- mt-Ty acts causally upstream of or within translational elongation [author statement supported by traceable reference: PMID 7332926]
- mt-Ty has triplet codon-amino acid adaptor activity [sequence similarity: PMID 7332926]
Other statements:
- mt-Ty (located in mitochondrion) [author statement supported by traceable reference: PMID 7332926]